MNXR189403: Sucrose:(acceptor) 3-oxidoreductase

Reaction: AH2 + 3-dehydro-alpha-D-glucosyl beta-D-fructofuranoside = sucrose + A
Not balanced or not checked.
Compounds:
- AH2 (MNXM1102421; seedM:cpd11610)
- 3-dehydro-alpha-D-glucosyl beta-D-fructofuranoside (MNXM2937; chebi:17429), C12H20O11, charge 0, SMILES O=C1[C@@H](O)[C@@H](O[C@]2(CO)O[C@H](CO)[C@@H](O)[C@@H]2O)O[C@H](CO)[C@H]1O
- sucrose (MNXM1104180; chebi:17992), C12H22O11, charge 0, SMILES OC[C@H]1O[C@@](CO)(O[C@H]2O[C@H](CO)[C@@H](O)[C@H](O)[C@H]2O)[C@@H](O)[C@@H]1O
- A (MNXM35; chebi:13193), H4*, charge 0, SMILES [H][*]([H])([H])[H]
EC numbers: 1.1.99.13 (glucoside 3-dehydrogenase (acceptor))

The same reaction in each source database:
- ModelSEED rxn05898 (Sucrose:(acceptor) 3-oxidoreductase; R00808): Sucrose + A = 3-Ketosucrose + AH2
